SynGO synapse annotation of Ap2s1
GO-CAM causal activity model. Organism: Rattus norvegicus.
Rationale: rule: NAS_CPLX_2 rationale: The AP2 clathrin adapter is generally accepted to be a heterotetramer with subunit composition (AP2A1 OR AP2A2), AP2M1, AP2B1, AP2S1. Note that two gene paralogs are known for the alpha subunit (AP2A). Using an dominant negative peptide of the AP2M1 subunit the AP2 complex is shown to be involved in 'postsynaptic neurotransmitter receptor endocytosis (GO:0098884)'. Transfer of this annotation to the obligatory AP2B1 and AP2S1 subunitsis trivial based on the established protein composition of the AP2 complex. P_ref BP: [human AP2M1] SynGO ID 2859 (PMID:17289840) P_inf CC: [AP2S1_MOUSE] SynGO ID 3937 (PMID:25211037, proteomics) Complex membership: AP2S1 protein is a fixed member of the AP2 clathrin adapter: - Shown in crystal structure (PMID:26960121, see Fig.1+2). Literal excerpt: "AP2 is a large (300kDa) heterotetrameric complex comprising large α and β2 subunits, a medium μ2 subunit and a small σ2 subunit.". Experimental description: - Species of overexpressed AP2mu is not stated in the paper. Authors were contacted (dd 13/3/2018, [e-mail address]). Answer: "Dear Pim, Both were from rat (e.g. AP2mu was rat as were hippocampal neurons in culture). Best wishes, Volker"

Annotated activities:
1. activity of Ap2s1 [author statement without traceable support, cell-based assay, direct assay, over expression analysis, patch-clamp recording, pharmacological assay, wide-field fluorescence microscopy: PMID 17289840]
   part of: postsynaptic neurotransmitter receptor internalization (occurs in glutamatergic synapse (part of cerebral cortex)) [PMID 17289840]

Gene products: Ap2s1